Dopamine D1- and D2-like receptors oppositely regulate lifespan via a dietary restriction mechanism in Caenorhabditis elegans
Dopamine D1- and D2-like receptors oppositely regulate lifespan via a dietary restriction mechanism in Caenorhabditis elegans. Yizhou Jiang, et al. BMC Biol. 2022;20:71. PMC8941781, F7

A schematic diagram of the possible mechanism of dopamine receptor signaling-mediated lifespan regulation. In C. elegans, DOP-2 signaling extends lifespan while DOP-4 signaling shortens lifespan. Pharmacological activation of DOP-2 using aripiprazole extends lifespan, whereas inhibition of DOP-2 using quetiapine shortens lifespan. Aripiprazole extends lifespan through a DR mechanism mediated by the AAK-2-DAF-16 pathway. The DAG-PKC/PKD pathway served as a link between dopamine receptors and the AAK-2-DAF-16 pathway to transmit longevity signals. The role of DOP-4 in lifespan regulation requires further investigation

Possible Caenorhabditis elegans genes, matched automatically to the figure's text: dop-4, egl-30, egl-8, aak-2, daf-16, dgk-1, dop-2, goa-1
